Glabridin on the estrogen pathway
DNA Microarray Analysis of Estrogen Responsive Genes in Ishikawa Cells by Glabridin. Poh Su Wei Melissa, et al. Biochem Insights. 2017;10:1178626417721676. PMC5533267, F6

(A) Possible effects of 10 µM glabridin and (B) 100 nM glabridin with 1 nM 17β-E2 on the estrogen pathway after 72 hours treatment on Ishikawa cells. The pathways drawn were adapted from ER signaling pathways from WikiPathways and Ingenuity Target Explorer.

Possible Homo sapiens genes, matched automatically to the figure's text: NEDE, ELK1, SP1, IGF1, PGR
